beta-hydroxyisovalerylshikonin
Mus musculus, Comparative Toxicogenomics Database, MeSH C118460

Beta-hydroxyisovalerylshikonin results in increased expression of mRNA:
- Hmox1 (PMID 24365262)

Beta-hydroxyisovalerylshikonin results in increased expression of protein:
- Hmox1 (PMID 24365262)

Interactions in context:
- [beta-hydroxyisovalerylshikonin affects the localization of and results in increased activity of NFE2L2 protein] which results in increased expression of HMOX1 mRNA (PMID 24365262)
- beta-hydroxyisovalerylshikonin affects the localization of and results in increased activity of NFE2L2 protein (PMID 24365262)
- beta-hydroxyisovalerylshikonin inhibits the reaction [Lipopolysaccharides affects the localization of NFKB1 protein] (PMID 24365262)
- beta-hydroxyisovalerylshikonin results in decreased phosphorylation of and results in decreased degradation of NFKBIA protein (PMID 24365262)
- beta-hydroxyisovalerylshikonin inhibits the reaction [Lipopolysaccharides results in increased expression of NOS2 mRNA] (PMID 24365262)
- beta-hydroxyisovalerylshikonin inhibits the reaction [Lipopolysaccharides results in increased expression of NOS2 protein] (PMID 24365262)
- beta-hydroxyisovalerylshikonin inhibits the reaction [Lipopolysaccharides results in increased expression of PTGS2 mRNA] (PMID 24365262)
- beta-hydroxyisovalerylshikonin inhibits the reaction [Lipopolysaccharides results in increased expression of PTGS2 protein] (PMID 24365262)
- beta-hydroxyisovalerylshikonin inhibits the reaction [Lipopolysaccharides affects the localization of RELA protein] (PMID 24365262)

Effects on cell and tissue processes:
- beta-hydroxyisovalerylshikonin affects inflammatory response, in Microglia, Cell Line (PMID 24365262)
- beta-hydroxyisovalerylshikonin inhibits the reaction [Lipopolysaccharides results in increased nitric oxide production involved in inflammatory response], in Microglia, Cell Line (PMID 24365262)
- beta-hydroxyisovalerylshikonin inhibits the reaction [Lipopolysaccharides affects positive regulation of I-kappaB kinase/NF-kappaB signaling], in Microglia, Cell Line (PMID 24365262)
- beta-hydroxyisovalerylshikonin inhibits the reaction [Lipopolysaccharides affects positive regulation of NF-kappaB transcription factor activity], in Microglia, Cell Line (PMID 24365262)
- beta-hydroxyisovalerylshikonin inhibits the reaction [Lipopolysaccharides affects positive regulation of NIK/NF-kappaB signaling], in Microglia, Cell Line (PMID 24365262)
- beta-hydroxyisovalerylshikonin inhibits the reaction [Lipopolysaccharides affects positive regulation of phosphatidylinositol 3-kinase signaling], in Microglia, Cell Line (PMID 24365262)
- beta-hydroxyisovalerylshikonin inhibits the reaction [Lipopolysaccharides affects positive regulation of prostaglandin secretion], in Microglia, Cell Line (PMID 24365262)
- beta-hydroxyisovalerylshikonin inhibits the reaction [Lipopolysaccharides affects positive regulation of protein kinase B signaling], in Microglia, Cell Line (PMID 24365262)
- beta-hydroxyisovalerylshikonin inhibits the reaction [Lipopolysaccharides results in increased prostaglandin production involved in inflammatory response], in Microglia, Cell Line (PMID 24365262)
